Glutamate metabolism in Acinetobacter baumannii AYE
Subsystem of Curated model of A. baumannii AYE (BioModels MODEL2406250007), a genome-scale metabolic model of Acinetobacter baumannii AYE. It holds 8 reactions and 13 genes.

1. Glutamate synthase  NADH2, EC 1.4.1.14
   2-Oxoglutarate + L-Glutamine + H+ + NADH <=> 2 L-Glutamate + NAD+  (cytosol)
   Genes: ABAYE_RS02025 and ABAYE_RS02030
   Rhea 13753, 13755; KEGG R00093; MetaNetX MNXR100289

2. Glutamyl-tRNA synthetase, EC 6.1.1.17, 6.1.1.24, 6.1.1.-
   ATP + L-Glutamate + TRNA (Glu) => AMP + L-Glutamyl-tRNA(Glu) + Diphosphate  (cytosol)
   Genes: ABAYE_RS01925
   KEGG R05578; MetaNetX MNXR100295

3. Glutamine synthetase, EC 6.3.1.2
   ATP + L-Glutamate + Ammonium => ADP + L-Glutamine + H+ + Phosphate  (cytosol)
   Genes: ABAYE_RS06065 or ABAYE_RS07520
   Rhea 16172, 16171; KEGG R00253; MetaNetX MNXR100024

4. Carbamoyl-phosphate synthase (glutamine-hydrolysing), EC 6.3.5.5
   2 ATP + L-Glutamine + H2O + Bicarbonate => 2 ADP + Carbamoyl phosphate + L-Glutamate + 2 H+ + Phosphate  (cytosol)
   Genes: carB [ABAYE_RS04530] and ABAYE_RS04535
   Rhea 18635, 18633; KEGG R00575; MetaNetX MNXR96485

5. Glutamyl-tRNA(Gln) amidotransferase, EC 6.3.5.7
   ATP + L-Glutamine + L-Glutamyl-tRNA(Gln) + H2O <=> ADP + L-Glutaminyl-tRNA(Gln) + L-Glutamate + H+ + Phosphate  (cytosol)
   Genes: gatB [ABAYE_RS04045] and ABAYE_RS04050 and ABAYE_RS04055
   KEGG R03905; MetaNetX MNXR100256

6. Glutaminyl-tRNA synthetase, EC 6.1.1.18
   ATP + L-Glutamine + TRNA(Gln) => AMP + L-Glutaminyl-tRNA(Gln) + Diphosphate  (cytosol)
   Genes: ABAYE_RS07660
   KEGG R03652; MetaNetX MNXR100257

7. Glutaminase, EC 6.3.5.2, 4.3.3.6, 6.3.5.5, 1.4.7.1, 6.3.5.4, 3.5.1.2, 6.3.4.2, 1.4.1.13, 3.5.1.38
   L-Glutamine + H2O => L-Glutamate + Ammonium  (cytosol)
   Genes: ABAYE_RS14125 or ABAYE_RS11115
   Rhea 15892, 15889; KEGG R00256; MetaNetX MNXR100030

8. Glutamate synthase  NADH2, EC 1.4.1.14
   2-Oxoglutarate + L-Glutamine + H+ + NADH => 2 L-Glutamate + NAD+  (cytosol)
   Genes: ABAYE_RS02025 and ABAYE_RS02030
   Rhea 13753, 13755; KEGG R00093; MetaNetX MNXR100289